Terfenadine
Mus musculus, Comparative Toxicogenomics Database, MeSH D016593

Interactions in context:
- Terfenadine inhibits the reaction [histamine trifluoromethyl-toluidide results in increased activity of HRH1 protein] (PMID 18508907)

Effects on cell and tissue processes:
- Terfenadine results in decreased smoothened signaling pathway, in 3T3 Cells (PMID 31652400)
